Data on one enzyme class from the literature (BRENDA) (part 5 of 5)
Reaction: NAD+ + (ADP-D-ribosyl)n-acceptor = nicotinamide + (ADP-D-ribosyl)n+1-acceptor + H+

Valeri, M.; Zurli, V.; Ayala, I.; Colanzi, A.; Lapazio, L.; Corda, D.; Soriani, M.; Pizza, M.; Rossi Paccani, S. The Neisseria meningitidis ADP-ribosyltransferase NarE enters human epithelial cells and disrupts epithelial monolayer integrity (2015), PLoS ONE, 10, e0127614.
Organisms: Neisseria meningitidis
Natural substrates and products: NAD+ + (ADP-D-ribosyl)n-acceptor -> nicotinamide + (ADP-D-ribosyl)n+1-acceptor + H+
Function: physiological function (enzyme binding to human epithelial cells leads to protein internalization, impairs human epithelial monolayer integrity, induces cell rounding, and impacts on actin cytoskeleton)
Localisation: cytoplasm
Variants: R7K (inactive)
Subunits: x * 17000, SDS-PAGE
Molecular weight: 17000 Da (x * 17000, SDS-PAGE)

Ashok, Y.; Miettinen, M.; Oliveira, D.K.H.; Tamirat, M.Z.; Naereoja, K.; Tiwari, A.; Hottiger, M.O.; Johnson, M.S.; Lehtioe, L.; Pulliainen, A.T. Discovery of compounds inhibiting the ADP-ribosyltransferase activity of pertussis toxin (2020), ACS Infect. Dis., 6, 588-602 .
Organisms: Bordetella pertussis, Bordetella pertussis Tohama I
Natural substrates and products: NAD+ + Galphai -> nicotinamide + (ADP-D-ribosyl)-Galphai + H+ [Bordetella pertussis, Bordetella pertussis Tohama I]
Inhibitors (-): (1E,4E)-1,5-di(pyridin-3-yl)penta-1,4-dien-3-one (i.e. NSC149286) [Bordetella pertussis]; 4,5,7,9-tetrahydro-2H-purine-2,8(3H)-dithione (i.e. NSC29193) [Bordetella pertussis]; 4-nitro-7-[(1-oxo-1lambda(5)-pyridin-2-yl)sulfanyl]-2,1,3-benzoxadiazole (i.e. NSC228155) [Bordetella pertussis]
IC50: 0.003 mM for 4-nitro-7-[(1-oxo-1lambda(5)-pyridin-2-yl)sulfanyl]-2,1,3-benzoxadiazole (at pH 7.5 and 25°C) [Bordetella pertussis]; 0.0068 mM for 4,5,7,9-tetrahydro-2H-purine-2,8(3H)-dithione (at pH 7.5 and 25°C) [Bordetella pertussis]; 0.02 mM for (1E,4E)-1,5-di(pyridin-3-yl)penta-1,4-dien-3-one (at pH 7.5 and 25°C) [Bordetella pertussis]
Variants: Q127D/E129D (the mutant shows drastically diminished activity compared to the wild type enzyme) [Bordetella pertussis]
Subunits: monomer (1 * 23400, recombinant C-terminally truncated enzyme, SDS-PAGE) [Bordetella pertussis]; monomer (1 * 30000, native enzyme, SDS-PAGE) [Bordetella pertussis]
Thermal stability: 54.7 °C (melting temperature) [Bordetella pertussis]
Cloning: expressed in Escherichia coli BL21(DE3) cells [Bordetella pertussis]
Purification: HisTrap column chromatography and Superdex 75 gel filtration [Bordetella pertussis]

Asokanathan, C.; Tierney, S.; Ball, C.R.; Buckle, G.; Day, A.; Tanley, S.; Bristow, A.; Markey, K.; Xing, D.; Yuen, C.T. An ELISA method to estimate the mono ADP-ribosyltransferase activities e.g in pertussis toxin and vaccines (2018), Anal. Biochem., 540-541, 15-19 .
Organisms: Bordetella pertussis
Substrates and products: NAD+ + Galphai3C20 -> nicotinamide + N-(ADP-D-ribosyl)-Galphai3C20

Pollard, D.J.; Berger, C.N.; So, E.C.; Yu, L.; Hadavizadeh, K.; Jennings, P.; Tate, E.W.; Choudhary, J.S.; Frankel, G. Broad-spectrum regulation of nonreceptor tyrosine kinases by the bacterial ADP-ribosyltransferase EspJ (2018), mBio, 9, e00170-18 .
Organisms: Citrobacter rodentium
Natural substrates and products: NAD+ + (ADP-D-ribosyl)n-tyrosine kinase Btk -> nicotinamide + (ADP-D-ribosyl)n+1-tyrosine kinase Btk + H+; NAD+ + (ADP-D-ribosyl)n-tyrosine kinase Csk -> nicotinamide + (ADP-D-ribosyl)n+1-tyrosine kinase Csk + H+; NAD+ + (ADP-D-ribosyl)n-tyrosine kinase Hck -> nicotinamide + (ADP-D-ribosyl)n+1-tyrosine kinase Hck + H+; NAD+ + (ADP-D-ribosyl)n-tyrosine kinase Lyn -> nicotinamide + (ADP-D-ribosyl)n+1-tyrosine kinase Lyn + H+; NAD+ + (ADP-D-ribosyl)n-tyrosine kinase Src -> nicotinamide + (ADP-D-ribosyl)n+1-tyrosine kinase Src + H+; NAD+ + (ADP-D-ribosyl)n-tyrosine kinase Syk -> nicotinamide + (ADP-D-ribosyl)n+1-tyrosine kinase Syk + H+; NAD+ + (ADP-D-ribosyl)n-tyrosine kinase Tec -> nicotinamide + (ADP-D-ribosyl)n+1-tyrosine kinase Tec + H+; NAD+ + (ADP-D-ribosyl)n-tyrosine kinase Yes1 -> nicotinamide + (ADP-D-ribosyl)n+1-tyrosine kinase Yes1 + H+
Function: metabolism (enzyme-induced ADP-ribosylation regulates multiple nonreceptor tyrosine kinases in vivo); physiological function (the enzyme regulates the host immune response in vivo by targeting its kinases)
Variants: D187A (catalytically inactive)
Subunits: x * 60000, SDS-PAGE

BRENDA reference 759864
Organisms: Homo sapiens
Natural substrates and products: NAD+ + (ADP-D-ribosyl)n-acceptor -> nicotinamide + (ADP-D-ribosyl)n+1-acceptor + H+
Inhibitors (-): olaparib; rabusertib; VE822
Function: metabolism (the enzyme PARP14 is an important modulator of the response to ATR-CHK1 pathway inhibitors)
Source tissue: PA-TU-8988T cell; U2-OS cell

Weixler, L.; Schaeringer, K.; Momoh, J.; Luescher, B.; Feijs, K.L.H.; aja, R. ADP-ribosylation of RNA and DNA from in vitro characterization to in vivo function (2021), Nucleic Acids Res., 49, 3634-3650.
Organisms: Homo sapiens, Streptomyces sp., Thermus aquaticus
Substrates and products: isoform PARP14 does not show activity on 5'-phosphorylated RNA [Homo sapiens]; isoform PARP13 does not show activity on 5'-phosphorylated RNA [Homo sapiens]; NAD+ + (ADP-D-ribosyl)n-double-stranded DNA -> nicotinamide + (ADP-D-ribosyl)n+1-double-stranded DNA + H+ [Homo sapiens, Streptomyces sp.]; NAD+ + (ADP-D-ribosyl)n-single-stranded DNA -> nicotinamide + (ADP-D-ribosyl)n+1-single-stranded DNA + H+ [Homo sapiens]; NAD+ + (ADP-D-ribosyl)n-single-stranded DNA => nicotinamide + (ADP-D-ribosyl)n+1-single-stranded DNA + H+ [Thermus aquaticus]; NAD+ + (ADP-D-ribosyl)n-single-stranded DNA => nicotinamide + (ADP-D-ribosyl)n+1-single-stranded DNA + H+ (reaction of DarT) [Thermus aquaticus]; NAD+ + (ADP-D-ribosyl)n-single-stranded RNA -> nicotinamide + (ADP-D-ribosyl)n+1-single-stranded RNA + H+ [Homo sapiens]; nicotinamide + (ADP-D-ribosyl)n+1-single-stranded DNA + H+ => NAD+ + (ADP-D-ribosyl)n-single-stranded DNA (reaction of DarG) [Thermus aquaticus]
Function: physiological function (the induction of the enzyme signals DNA damage to the repair machinery and triggers the SOS response) [Thermus aquaticus]; physiological function (isoform PARP1 plays a role in DNA damage repair, where it is responsible for the recruitment of numerous DNA repair factors upon activation and PAR chain synthesis. PARP1 is specifically linked to base excision repair and nucleotide excision repair where it produces poly-ADP-ribosyl chains as scaffold for the DNA repair machinery) [Homo sapiens]

Enzyme: EC 2.4.2.30: NAD+ ADP-ribosyltransferase.
Valeri 2015, Protein: NMB1343 (Q9JZ10)
Valeri 2015, Names used: ADP-ribosyltransferase; ADPRT; NarE
Ashok 2020, Protein: ptxA (P04977) [Bordetella pertussis, Bordetella pertussis Tohama I]
Ashok 2020, Names used: ADP-ribosyltransferase [Bordetella pertussis]; ART [Bordetella pertussis]; pertussis toxin [Bordetella pertussis]; PtxS1 [Bordetella pertussis]
Asokanathan 2018, Names used: mono ADP-ribosyltransferase; pertussis toxin; PTx
Pollard 2018, Names used: ADP-ribosyltransferase; ART; EspJ
BRENDA reference 759864, Names used: ADP-ribosyltransferase; ARTD8; PARP14
Weixler 2021, Protein: PARP14 (Q460N5), PARP1 (P09874), PARP2 (Q9UGN5), PARP15 (C9J7L3) [Homo sapiens]
Weixler 2021, Names used: ADP-ribosyltransferase [Homo sapiens, Thermus aquaticus, Streptomyces sp.]; ART [Homo sapiens, Thermus aquaticus, Streptomyces sp.]; DarG [Thermus aquaticus]; DarT [Thermus aquaticus]; PARP1 (isoform) [Homo sapiens]; PARP13 (isoform) [Homo sapiens]; PARP14 (isoform) [Homo sapiens]; PARP15 (isoform) [Homo sapiens]; PARP2 (isoform) [Homo sapiens]; pierisin-1 [Streptomyces sp.]; scabin [Streptomyces sp.]